Prediction of the Active Components and Possible Targets of Xanthii Fructus Based on Network Pharmacology for Use in Chronic Rhinosinusitis
Prediction of the Active Components and Possible Targets of Xanthii Fructus Based on Network Pharmacology for Use in Chronic Rhinosinusitis. Shun Ding, et al. Evid Based Complement Alternat Med. 2022;2022:4473231. PMC8917441, F9

NOD-like receptor signaling pathway. The red rectangle represents the Hub genes, and the green represents the predicted target genes.
